queuosine biosynthesis III (queuosine salvage)

Organisms with evidence: Clostridioides difficile, Escherichia coli str. K-12 substr. MG1655, Helicobacter pylori 26695
Source: MetaCyc
The source copy stores no step order; order and directions below are inferred from shared metabolites.

Steps:
1. queuosine + H2O => queuine + D-ribose (EC 3.2.2.M3; RXN-21033)
   enzyme: queuosine hydrolase [[Clostridium] difficile], encoded by queK (Q186N9); cofactors: Ca2+
2. queuine + S-adenosyl-L-methionine => preQ1 + 5'-deoxyadenosine + L-methionine + 2-hydroxycyclopenta-2,4-dien-1-one + H+ (EC 4.3.99.M4; RXN-21034)
   enzyme: queuine lyase [[Clostridium] difficile], encoded by queL (Q186P0); cofactors: a [4Fe-4S] iron-sulfur cluster
3. a guanine34 in tRNA + preQ1 => a 7-aminomethyl-7-deazaguanosine34 in tRNA + guanine (EC 2.4.2.29; RXN0-1321)
   enzyme: preQ1 tRNA-ribosyltransferase [[Clostridium] difficile], encoded by tgt (Q183P1)
   enzyme: tRNA-guanine transglycosylase [Escherichia coli], encoded by tgt (b0406); cofactors: Zn2+; inhibited by methylmethanethiosulfonate, N-ethylmaleimide, FMPP (competitive), 7-methyl-preQ0 (competitive), dimethylsuberimidate, 5,5'-dithio-bis-2-nitrobenzoate, ethylacetimidate; located in cytosol
4. S-adenosyl-L-methionine + a 7-aminomethyl-7-deazaguanosine34 in tRNA => an epoxyqueuosine34 in tRNA + adenine + L-methionine + H+ (EC 2.4.99.17; RXN0-1342)
   enzyme: tRNA preQ1^34 S-adenosylmethionine ribosyltransferase-isomerase [Escherichia coli], encoded by queA (b0405); inhibited by sinefungin (competitive), S-adenosyl-L-homocysteine (competitive); located in cytosol
   enzyme: S-adenosylmethionine--tRNA ribosyltransferase-isomerase [[Clostridium] difficile], encoded by queA (CD630_28040); located in cytosol
5. an epoxyqueuosine34 in tRNA + a reduced unknown electron carrier => a queuosine34 in tRNA + an oxidized unknown electron carrier + H2O (EC 1.17.99.6; RXN-12104)
   enzyme: epoxyqueuosine reductase [Helicobacter pylori], encoded by queH (HP_0100); cofactors: a [4Fe-4S] iron-sulfur cluster
   enzyme: epoxyqueuosine reductase [Escherichia coli], encoded by queG (b4166); located in cytosol
   enzyme: epoxyqueuosine reductase [[Clostridium] difficile], encoded by cueH (Q189A8)

Genes (7): queK, queL, tgt, queA, queH, queG, cueH

Identifier: PWY-8106
Pathway class: Queuosine Biosynthesis and Salvage
Expected taxonomic range: Bacteria
